A compound

[Properties]
- Formula: C58H94O26
- Exact mass: 1206.6033
- Mol weight: 1207.3514

Name of this compound: Jujuboside A
KEGG compound C17831

[Cross-references]
- CAS: 55466-04-1
- PubChem: 163311838
- ChEBI: 177582
